Pathway: protein lipoylation via endogenous pathway
Organism: Trichoplax adhaerens (Trichoplax reptans)

Class: Protein modification

Sub-pathway: protein N(6)-(lipoyl)lysine from octanoyl-[acyl-carrier-protein]
Step 2 of 2: Lipoyl synthase, mitochondrial, gene TRIADDRAFT_38449, UniProt B3SBB5, EC 2.8.1.8
  [[Fe-S] cluster scaffold protein carrying a second [4Fe-4S](2+) cluster] + N(6)-octanoyl-L-lysyl-[protein] + 2 oxidized [2Fe-2S]-[ferredoxin] + 2 S-adenosyl-L-methionine + 4 H(+) = [[Fe-S] cluster scaffold protein] + N(6)-[(R)-dihydrolipoyl]-L-lysyl-[protein] + 4 Fe(3+) + 2 hydrogen sulfide + 2 5'-deoxyadenosine + 2 L-methionine + 2 reduced [2Fe-2S]-[ferredoxin] [RHEA:16585]
  Cofactors: [4Fe-4S] cluster
  Location: Mitochondrion
  Evidence for the pathway: by sequence model
